# G protein-coupled receptor 135
KEGG ortholog K08427
Symbol: GPR135

## Functional classification
  KEGG Orthology (KO) > Brite Hierarchies > Protein families: signaling and cellular processes > G protein-coupled receptors
  G protein-coupled receptors > Rhodopsin family > Others > Orphan GPCRs / unclassified GPCRs

## Genes in model organisms
  Homo sapiens (human): GPR135
  Mus musculus (house mouse): Gpr135
  Rattus norvegicus (rat): Gpr135
  Danio rerio (zebrafish): gpr135

## References
  Fredriksson R et al. Seven evolutionarily conserved human rhodopsin G protein-coupled receptors lacking close relatives. FEBS Lett 554:381-8 (2003) doi:10.1016/S0014-5793(03)01196-7
